Newly identified Hippo homologue from the oriental river prawn Macrobrachium nipponense is involved in the antimicrobial immune response
A newly identified Hippo homologue from the oriental river prawn Macrobrachium nipponense is involved in the antimicrobial immune response. Ying Huang, et al. Vet Res. 2021;52:76. PMC8170997, F11

Schematic representation of Hippo-regulated antimicrobial activities in oriental river prawns. In M. nipponense, Hippo–Yorkie signalling was activated by Gram-positive and Gram-negative bacteria. The activation of this signalling axis excluded Yorkie from the nucleus. Inhibition of the Hippo pathway promoted Yorkie translocation, enabling Cactus transcription; the high expression of Cactus prevented the transfer of Dorsal/Dif from the cytoplasm into the nucleus, thereby reducing the expression of AMPs (such as ALF, crustin, and lysozyme).
